Yilmaz2016 - Genome scale metabolic model - Caenorhabditis elegans (iCEL1273) (BioModels MODEL1604210000): Mitochondrial fatty acid beta oxidation
Organism: Caenorhabditis elegans
18 reactions and 20 genes.

1. Beta oxidation of oleic acid (mitochondrial) (RMC0089)
   CoA + H2O + NAD+ + FAD + Octadecenoyl-CoA (n-C18:1CoA) -> Acetyl-CoA + H+ + FADH2 + NADH + Palmitoleyl-coA  (mitochondria)
   Genes: (acdh-7 or acdh-8 or acdh-10 or acdh-12) and ((ech-6 or ech-7) or (ech-1.2 [T08B2.7] or ech-1.1 [ech-1]) or ech-3) and ((ech-1.2 [T08B2.7] or ech-1.1 [ech-1]) or (B0272.3 or F54C8.1 or ech-8 or ech-9 or hacd-1)) and (hadb-1 [B0303.3] or acaa-2 [F53A2.7])

2. Beta oxidation of palmitoleic acid (mitochondrial) (RMC0088)
   4 CoA + 4 H2O + 4 NAD+ + 3 FAD + Palmitoleyl-coA -> 4 Acetyl-CoA + 4 H+ + 3 FADH2 + 4 NADH + Octanoyl-CoA (n-C8:0CoA)  (mitochondria)
   Genes: (acdh-7 or acdh-8 or acdh-10 or acdh-12) and (ech-4 or B0272.4) and ((ech-6 or ech-7) or (ech-1.2 [T08B2.7] or ech-1.1 [ech-1]) or ech-3) and ((ech-1.2 [T08B2.7] or ech-1.1 [ech-1]) or (B0272.3 or F54C8.1 or ech-8 or ech-9 or hacd-1)) and (hadb-1 [B0303.3] or acaa-2 [F53A2.7])

3. Beta oxidation of vaccenic acid (mitochondrial) (RMC0090)
   5 CoA + 5 H2O + 5 NAD+ + 4 FAD + Vaccenyl coenzyme A -> 5 Acetyl-CoA + 5 H+ + 4 FADH2 + 5 NADH + Octanoyl-CoA (n-C8:0CoA)  (mitochondria)
   Genes: (acdh-7 or acdh-8 or acdh-10 or acdh-12) and (ech-4 or B0272.4) and ((ech-6 or ech-7) or (ech-1.2 [T08B2.7] or ech-1.1 [ech-1]) or ech-3) and ((ech-1.2 [T08B2.7] or ech-1.1 [ech-1]) or (B0272.3 or F54C8.1 or ech-8 or ech-9 or hacd-1)) and (hadb-1 [B0303.3] or acaa-2 [F53A2.7])

4. Beta oxidation of linoleic acid (mitochondrial) (RMC0091)
   2 CoA + 2 H2O + 2 NAD+ + 2 FAD + linoleic coenzyme A -> 2 Acetyl-CoA + 2 H+ + 2 FADH2 + 2 NADH + Intermediary fatty acid C14:2  (mitochondria)
   Genes: (acdh-7 or acdh-8 or acdh-10 or acdh-12) and ((ech-6 or ech-7) or (ech-1.2 [T08B2.7] or ech-1.1 [ech-1]) or ech-3) and ((ech-1.2 [T08B2.7] or ech-1.1 [ech-1]) or (B0272.3 or F54C8.1 or ech-8 or ech-9 or hacd-1)) and (hadb-1 [B0303.3] or acaa-2 [F53A2.7])

5. Beta oxidation of intermediary fatty acid C14:2 (mitochondrial) (RMC0092)
   3 CoA + 3 H2O + 3 NAD+ + 2 FAD + NADPH + Intermediary fatty acid C14:2 -> 3 Acetyl-CoA + 2 H+ + 2 FADH2 + 3 NADH + NADP+ + Octanoyl-CoA (n-C8:0CoA)  (mitochondria)
   Genes: (acdh-7 or acdh-8 or acdh-10 or acdh-12) and (ech-4 or B0272.4) and (decr-1.2 or decr-1.3) and ((ech-6 or ech-7) or (ech-1.2 [T08B2.7] or ech-1.1 [ech-1]) or ech-3) and ((ech-1.2 [T08B2.7] or ech-1.1 [ech-1]) or (B0272.3 or F54C8.1 or ech-8 or ech-9 or hacd-1)) and (hadb-1 [B0303.3] or acaa-2 [F53A2.7])

6. Beta oxidation of eicosatrieonic acid (mitochondrial) (RMC0093)
   2 CoA + 2 H2O + 2 NAD+ + 2 FAD + dihomo-gamma-linolenyl coenzyme A -> 2 Acetyl-CoA + 2 H+ + 2 FADH2 + 2 NADH + Intermediary fatty acid C16:3  (mitochondria)
   Genes: (acdh-7 or acdh-8 or acdh-10 or acdh-12) and ((ech-6 or ech-7) or (ech-1.2 [T08B2.7] or ech-1.1 [ech-1]) or ech-3) and ((ech-1.2 [T08B2.7] or ech-1.1 [ech-1]) or (B0272.3 or F54C8.1 or ech-8 or ech-9 or hacd-1)) and (hadb-1 [B0303.3] or acaa-2 [F53A2.7])

7. Beta oxidation of intermediary fatty acid C16:3 (mitochondrial) (RMC0094)
   CoA + H2O + NAD+ + NADPH + FAD + Intermediary fatty acid C16:3 -> Acetyl-CoA + FADH2 + NADH + NADP+ + Intermediary fatty acid C14:2  (mitochondria)
   Genes: (acdh-7 or acdh-8 or acdh-10 or acdh-12) and (ech-4 or B0272.4) and (decr-1.2 or decr-1.3) and ((ech-6 or ech-7) or (ech-1.2 [T08B2.7] or ech-1.1 [ech-1]) or ech-3) and ((ech-1.2 [T08B2.7] or ech-1.1 [ech-1]) or (B0272.3 or F54C8.1 or ech-8 or ech-9 or hacd-1)) and (hadb-1 [B0303.3] or acaa-2 [F53A2.7])

8. Beta oxidation of arachidonic acid (mitochondrial) (RMC0095)
   2 CoA + 2 H2O + 2 NAD+ + FAD + C20:4-CoA -> 2 Acetyl-CoA + 2 H+ + FADH2 + 2 NADH + Intermediary fatty acid C16:3  (mitochondria)
   Genes: (acdh-7 or acdh-8 or acdh-10 or acdh-12) and (ech-4 or B0272.4) and ((ech-6 or ech-7) or (ech-1.2 [T08B2.7] or ech-1.1 [ech-1]) or ech-3) and ((ech-1.2 [T08B2.7] or ech-1.1 [ech-1]) or (B0272.3 or F54C8.1 or ech-8 or ech-9 or hacd-1)) and (hadb-1 [B0303.3] or acaa-2 [F53A2.7])

9. Beta oxidation of eicosatetraeonic acid (mitochondrial) (RMC0096)
   2 CoA + 2 H2O + 2 NAD+ + 2 FAD + eicosatetranoyl coenzyme A -> 2 Acetyl-CoA + 2 H+ + 2 FADH2 + 2 NADH + Intermediary fatty acid C16:4  (mitochondria)
   Genes: (acdh-7 or acdh-8 or acdh-10 or acdh-12) and ((ech-6 or ech-7) or (ech-1.2 [T08B2.7] or ech-1.1 [ech-1]) or ech-3) and ((ech-1.2 [T08B2.7] or ech-1.1 [ech-1]) or (B0272.3 or F54C8.1 or ech-8 or ech-9 or hacd-1)) and (hadb-1 [B0303.3] or acaa-2 [F53A2.7])

10. Beta oxidation of intermediary fatty acid C16:4 (mitochondrial) (RMC0097)
   4 CoA + 4 H2O + 4 NAD+ + 3 FAD + 2 NADPH + Intermediary fatty acid C16:4 -> 4 Acetyl-CoA + 2 H+ + 3 FADH2 + 4 NADH + 2 NADP+ + Intermediary fatty acid C8:1  (mitochondria)
   Genes: (acdh-7 or acdh-8 or acdh-10 or acdh-12) and (ech-4 or B0272.4) and (decr-1.2 or decr-1.3) and ((ech-6 or ech-7) or (ech-1.2 [T08B2.7] or ech-1.1 [ech-1]) or ech-3) and ((ech-1.2 [T08B2.7] or ech-1.1 [ech-1]) or (B0272.3 or F54C8.1 or ech-8 or ech-9 or hacd-1)) and (hadb-1 [B0303.3] or acaa-2 [F53A2.7])

11. Beta oxidation of intermediary fatty acid fa8p1n3 (RMC0100)
   2 CoA + 2 H2O + 2 NAD+ + FAD + Intermediary fatty acid C8:1 -> 2 Acetyl-CoA + 2 H+ + FADH2 + 2 NADH + Butanoyl-CoA  (mitochondria)
   Genes: (acdh-7 or acdh-8 or acdh-10) and (ech-4 or B0272.4) and ((ech-6 or ech-7) or (ech-1.2 [T08B2.7] or ech-1.1 [ech-1]) or ech-3) and ((ech-1.2 [T08B2.7] or ech-1.1 [ech-1]) or (B0272.3 or F54C8.1 or ech-8 or ech-9 or hacd-1)) and (hadb-1 [B0303.3] or acaa-2 [F53A2.7])

12. Beta oxidation of eicosapentanoic acid (mitochondrial) (RMC0098)
   2 CoA + 2 H2O + 2 NAD+ + FAD + timnodonyl coenzyme A -> 2 Acetyl-CoA + 2 H+ + FADH2 + 2 NADH + Intermediary fatty acid C16:4  (mitochondria)
   Genes: (acdh-7 or acdh-8 or acdh-10 or acdh-12) and (ech-4 or B0272.4) and ((ech-6 or ech-7) or (ech-1.2 [T08B2.7] or ech-1.1 [ech-1]) or ech-3) and ((ech-1.2 [T08B2.7] or ech-1.1 [ech-1]) or (B0272.3 or F54C8.1 or ech-8 or ech-9 or hacd-1)) and (hadb-1 [B0303.3] or acaa-2 [F53A2.7])

13. Beta oxidation of fa17p0iso (mitochondrial) (RMC0103)
   CoA + H2O + NAD+ + FAD + Fatty acyl (C17:iso) coa -> Acetyl-CoA + H+ + FADH2 + NADH + Fatty acyl (C15:iso) coa  (mitochondria)
   Genes: (acdh-7 or acdh-8 or acdh-10 or acdh-12) and ((ech-6 or ech-7) or (ech-1.2 [T08B2.7] or ech-1.1 [ech-1]) or ech-3) and ((ech-1.2 [T08B2.7] or ech-1.1 [ech-1]) or (B0272.3 or F54C8.1 or ech-8 or ech-9 or hacd-1)) and (hadb-1 [B0303.3] or acaa-2 [F53A2.7])

14. Beta oxidation of fa15p0iso (mitochondrial) (RMC0104)
   3 CoA + 3 H2O + 3 NAD+ + 3 FAD + Fatty acyl (C15:iso) coa -> 3 Acetyl-CoA + 3 H+ + 3 FADH2 + 3 NADH + Fatty acyl (C9:iso) coa  (mitochondria)
   Genes: (acdh-7 or acdh-8 or acdh-10 or acdh-12) and ((ech-6 or ech-7) or (ech-1.2 [T08B2.7] or ech-1.1 [ech-1]) or ech-3) and ((ech-1.2 [T08B2.7] or ech-1.1 [ech-1]) or (B0272.3 or F54C8.1 or ech-8 or ech-9 or hacd-1)) and (hadb-1 [B0303.3] or acaa-2 [F53A2.7])

15. Beta oxidation of fa9p0iso (RMC0105)
   2 CoA + 2 H2O + 2 NAD+ + 2 FAD + Fatty acyl (C9:iso) coa -> 2 Acetyl-CoA + 2 H+ + 2 FADH2 + 2 NADH + Isovaleryl-CoA  (mitochondria)
   Genes: (acdh-7 or acdh-8 or acdh-10) and ((ech-6 or ech-7) or (ech-1.2 [T08B2.7] or ech-1.1 [ech-1]) or ech-3) and ((ech-1.2 [T08B2.7] or ech-1.1 [ech-1]) or (B0272.3 or F54C8.1 or ech-8 or ech-9 or hacd-1)) and (hadb-1 [B0303.3] or acaa-2 [F53A2.7])

16. Beta oxidation of fa19c11 (mitochondrial) (RMC0106)
   CoA + H2O + NAD+ + FAD + cis-11,12-methyleneoctadecanoyl coa -> Acetyl-CoA + H+ + FADH2 + NADH + cis-9,10-methylenehexadecanoyl coa  (mitochondria)
   Genes: (acdh-7 or acdh-8 or acdh-10 or acdh-12) and ((ech-6 or ech-7) or (ech-1.2 [T08B2.7] or ech-1.1 [ech-1]) or ech-3) and ((ech-1.2 [T08B2.7] or ech-1.1 [ech-1]) or (B0272.3 or F54C8.1 or ech-8 or ech-9 or hacd-1)) and (hadb-1 [B0303.3] or acaa-2 [F53A2.7])

17. Beta oxidation of fa17c9 (mitochondrial) (RMC0107)
   3 CoA + 3 H2O + 3 NAD+ + 3 FAD + cis-9,10-methylenehexadecanoyl coa -> 3 Acetyl-CoA + 3 H+ + 3 FADH2 + 3 NADH + cis-3,4-methylenedecanoyl coa  (mitochondria)
   Genes: (acdh-7 or acdh-8 or acdh-10 or acdh-12) and ((ech-6 or ech-7) or (ech-1.2 [T08B2.7] or ech-1.1 [ech-1]) or ech-3) and ((ech-1.2 [T08B2.7] or ech-1.1 [ech-1]) or (B0272.3 or F54C8.1 or ech-8 or ech-9 or hacd-1)) and (hadb-1 [B0303.3] or acaa-2 [F53A2.7])

18. Beta oxidation of stcoa (mitochondrial) (RMC0126)
   CoA + H2O + NAD+ + FAD + Stearoyl-CoA (n-C18:0CoA) -> Acetyl-CoA + H+ + FADH2 + NADH + Palmitoyl-CoA (n-C16:0CoA)  (mitochondria)
   Genes: (acdh-7 or acdh-8 or acdh-10 or acdh-12) and ((ech-6 or ech-7) or (ech-1.2 [T08B2.7] or ech-1.1 [ech-1]) or ech-3) and ((ech-1.2 [T08B2.7] or ech-1.1 [ech-1]) or (B0272.3 or F54C8.1 or ech-8 or ech-9 or hacd-1)) and (hadb-1 [B0303.3] or acaa-2 [F53A2.7])